MNXR169727: reaction in the MetaNetX namespace

Reaction: [protein]-disulfide (MNXM1090169) + hydrogen sulfide (MNXM1366460) + 2 A (MNXM35) + 3 H2O (WATER) = [protein]-dithiol (MNXM1090170) + 2 AH2 (MNXM1105763) + sulfite (MNXM726339)
Not balanced or not checked.

The same reaction in each source database:
- Rhea 51676: [protein]-disulfide + hydrogen sulfide + 2 A + 3 H2O = [protein]-dithiol + sulfite + 2 AH2 + H(+)
